Sulfur metabolism in Sus scrofa (Pig)

Class: Sulfur metabolism

Member: Golgi-resident adenosine 3',5'-bisphosphate 3'-phosphatase, gene BPNT2, UniProt F1RT67, EC 3.1.3.7
  adenosine 3',5'-bisphosphate + H2O = AMP + phosphate [RHEA:10040]
  Cofactors: Mg(2+)
  Regulation: Strongly inhibited by lithium.
  Location: Golgi apparatus. Golgi apparatus, trans-Golgi network membrane; Single-pass type II membrane protein
  Evidence for the pathway: by similarity
